Source: MetaCyc pathway diagram

Processes:
1. F6P <=> D-mannopyranose 6-phosphate
   catalysed by: AlgA (needs or is activated by Mn2+, Mg2+, Ni2+, Co2+) (inhibited by L-dithiothreitol); phosphomannose isomerase; GDP-D-mannose pyrophosphorylase / phosphomannose isomerase; PMI [cytoplasm] (inhibited by 2-deoxy-6-phospho-D-gluconate [cytoplasm], D-erythrose 4-phosphate [cytoplasm], D-mannonate 6-phosphate [cytoplasm], D-mannitol 1-phosphate [cytoplasm]); ManA (needs or is activated by Zn2+) (inhibited by 5-phospho-D-arabinonohydroxamate)
2. D-mannopyranose 6-phosphate <=> α-D-mannose 1-phosphate
   catalysed by: phosphomannomutase (needs or is activated by α-glucose 1,6-bisphosphate); CpsG; phosphomannose mutase; phosphomannomutase; ManB; AlgC
3. α-D-mannose 1-phosphate + H+ + GTP => diphosphate + GDP-α-D-mannose
   catalysed by: AlgA (needs or is activated by Mg2+, Mn2+) (inhibited by L-dithiothreitol); CpsB; GDP-D-mannose pyrophosphorylase / phosphomannose isomerase; GDP-D-glucose pyrophosphorylase / GDP-D-mannose pyrophosphorylase (GDP-mannose pyrophosphorylase β subunit, GDP-mannose pyrophosphorylase α subunit) (needs or is activated by Mg2+); GDP-D-mannose pyrophosphorylase; mannose-1-phosphate-guanyltransferase
4. GDP-α-D-mannose <=> GDP-β-L-galactose
   catalysed by: GDP-mannose 3,5-epimerase 1 (needs or is activated by NAD+, NADP+) (inhibited by GDP); GDP-D-mannose-3,5-epimerase (needs or is activated by NADP+, NAD+) (inhibited by NADH, GDP-L-fucose, L-galactono-1,4-lactone, GDP, NADPH, GDP-α-D-glucose, L-ascorbate)
5. GDP-β-L-galactose + phosphate => H+ + β-L-galactose 1-phosphate + GDP
   catalysed by: GDP-L-galactose phosphorylase
6. β-L-galactose 1-phosphate + H2O => L-galactopyranose + phosphate
   catalysed by: histidinol phosphate phosphatase [multifunctional]; L-galactose-1-phosphate phosphatase//inositol or phosphatidylinositol phosphatase (needs or is activated by Mg2+)
7. NAD+ + L-galactopyranose => NADH + L-galactono-1,4-lactone + H+
   catalysed by: L-galactose dehydrogenase
8. 2 an oxidized c-type cytochrome + L-galactono-1,4-lactone => 2 a reduced c-type cytochrome + 3 H+ + L-ascorbate
   catalysed by: L-galactono-1,4-lactone dehydrogenase [mitochondrial membrane part]

The pathway described above is: L-ascorbate biosynthesis I (plants, L-galactose pathway)

Identifier: PWY-882
